Organism: Saccharomyces cerevisiae S288C
Source: YMDB

Reactions of these enzymes among the pathway's metabolites
1. L-Methionine + Adenosine triphosphate + Water => Phosphate + Pyrophosphate + S-Adenosylmethionine; enzyme: S-adenosylmethionine synthase 1 (SAM1), S-adenosylmethionine synthase 2 (SAM2)
2. hydron + S-Adenosylmethionine => S-Adenosylmethioninamine + Carbon dioxide; enzyme: S-adenosylmethionine decarboxylase proenzyme (SPE2)
3. Ornithine + hydron => Carbon dioxide + Putrescine; enzyme: Ornithine decarboxylase (SPE1)
4. Putrescine + S-Adenosylmethioninamine => hydron + 5'-Methylthioadenosine + Spermidine; enzyme: Spermidine synthase (SPE3)
5. Spermidine + S-Adenosylmethioninamine => hydron + 5'-Methylthioadenosine + Spermine; enzyme: Spermine synthase (SPE4)
6. Spermine + water + oxygen => Hydrogen peroxide + 3-Aminopropionaldehyde + Spermidine; enzyme: Polyamine oxidase FMS1 (FMS1)
7. L-Methionine + Adenosine triphosphate + water => phosphate + Pyrophosphate + S-Adenosyl-L-methionine; enzyme: S-adenosylmethionine synthase 2 (SAM2)
8. S-Adenosyl-L-methionine + hydron => S-Adenosylmethioninamine + Carbon dioxide; enzyme: S-adenosylmethionine decarboxylase proenzyme (SPE2)
9. Beta-Alanine + (R)-Pantoate + Adenosine triphosphate => Pantothenic acid + Adenosine monophosphate + Pyrophosphate + hydron; enzyme: Pantoate--beta-alanine ligase (PAN6)
10. Pantothenic acid + Adenosine triphosphate => D-4'-Phosphopantothenate + Adenosine diphosphate + Hydrogen Ion; enzyme: Pantothenate kinase (CAB1)
11. D-4'-Phosphopantothenate + Cytidine triphosphate + L-Cysteine => Cytidine monophosphate + Pyrophosphate + hydron + 4-Phosphopantothenoylcysteine; enzyme: Uncharacterized protein YIL083C (CAB2)
12. 4-Phosphopantothenoylcysteine + hydron => Carbon dioxide + 4'-phosphopantetheine; enzyme: Uncharacterized protein YIL083C (CAB2), Phosphopantothenoylcysteine decarboxylase subunit SIS2 (SIS2), Coenzyme A biosynthesis protein 3 (CAB3), Phosphopantothenoylcysteine decarboxylase subunit VHS3 (VHS3)
13. 4'-phosphopantetheine + Adenosine triphosphate + hydron => Pyrophosphate + Dephospho-CoA; enzyme: Uncharacterized protein YGR277C (CAB4)
14. Dephospho-CoA + Adenosine triphosphate => hydron + ADP + Coenzyme A; enzyme: Dephospho-CoA kinase CAB5 (CAB5)
15. Dephospho-CoA + Adenosine triphosphate => Hydrogen Ion + Adenosine diphosphate + Coenzyme A; enzyme: Dephospho-CoA kinase CAB5 (CAB5)
16. Adenosine triphosphate + (R)-Pantoic acid + Beta-Alanine => Adenosine monophosphate + Pyrophosphate + (R)-Pantothenic acid + hydron; enzyme: Pantoate--beta-alanine ligase (PAN6)

Proteins
Potassium-activated aldehyde dehydrogenase, mitochondrial (ALD4, YOR374W, P46367); Aldehyde dehydrogenase [NAD(P)+] 2 (ALD3, YMR169C, P54114); Magnesium-activated aldehyde dehydrogenase, cytosolic (ALD6, YPL061W, P54115); Polyamine oxidase FMS1 (FMS1, YMR020W, P50264); 3-hydroxyisobutyryl-CoA hydrolase, mitochondrial (EHD3, YDR036C, P28817); Dephospho-CoA kinase CAB5 (CAB5, YDR196C, Q03941); Uncharacterized protein YIL083C (CAB2, YIL083C, P40506); S-adenosylmethionine synthase 1 (SAM1, YLR180W, P10659); Uncharacterized protein YGR277C (CAB4, YGR277C, P53332); Pantothenate kinase (CAB1, YDR531W, Q04430); Aldehyde dehydrogenase 1, mitochondrial (ALD1, P22281); Spermine synthase (SPE4, YLR146C, Q12455); Spermidine synthase (SPE3, YPR069C, Q12074); S-adenosylmethionine decarboxylase proenzyme (SPE2, YOL052C, P21182); Ornithine decarboxylase (SPE1, YKL184W, P08432); 4-aminobutyrate aminotransferase (UGA1, YGR019W, P17649); Glutamate decarboxylase (GAD1, YMR250W, Q04792); S-adenosylmethionine synthase 2 (SAM2, YDR502C, P19358); Pantoate--beta-alanine ligase (PAN6, YIL145C, P40459); Phosphopantothenoylcysteine decarboxylase subunit SIS2 (SIS2, YKR072C, P36024); Coenzyme A biosynthesis protein 3 (CAB3, YKL088W, P36076); Phosphopantothenoylcysteine decarboxylase subunit VHS3 (VHS3, YOR054C, Q08438)

Metabolites
Quinolinic acid; 1,3-Diaminopropane; Coenzyme A; L-Cysteine; 3-Aminopropionaldehyde; Adenosine monophosphate; Uracil; Adenosine triphosphate; S-Adenosylmethioninamine; Putrescine; 5'-Methylthioadenosine; Beta-Alanine; (R)-Pantothenic acid; Pyrophosphate; Spermine; Spermidine; D-4'-Phosphopantothenate; Cytidine triphosphate; S-Adenosylmethionine; Pantetheine 4'-phosphate; Acetyl-CoA; L-Methionine; gamma-Aminobutyric acid; Ornithine; Dephospho-CoA; L-Histidine; (R)-Pantoic acid; 4-Phosphopantothenoylcysteine; Cytidine monophosphate; NADPH; NADP; S-Adenosyl-L-methionine; propionyl-CoA; malonyl-CoA; 4-aminobutanal; 3'-Dephospho-CoA; (R)-4'-phosphopantothenic acid; hydron; Hydrogen peroxide; water; L-Aspartic acid; oxygen; phosphate; Carbon dioxide; ADP; (5-Deoxy-5-adenosyl)(3-aminopropyl)methylsulfonium; (R)-Pantothenate; (R)-Pantoate; Pantothenic acid; 4'-phosphopantetheine

Pathway: beta-Alanine metabolism (PW002381)